Defective SLC35A3 causes arthrogryposis, mental retardation, and seizures (AMRS)

Organism: Homo sapiens
Source: Reactome R-HSA-5619083

Parent pathway: SLC transporter disorders

The human gene SLC35A3 encodes a UDP-GlcNAc transporter. It is ubiquitously expressed and resides on the Golgi membrane where it transports UDP- N-acetylglucosamine (UDP-GlcNAc) into the Golgi lumen in exchange for UMP. UDP-GlcNAc is a substrate required by Golgi-resident glycosyltransferases that generate branching of N-glycosylated proteins. Defects in SLC35A3 can cause arthrogryposis, mental retardation, and seizures (AMRS; MIM:615553) (Edvardson et al. 2013). Patient cells show a large reduction of tetraantennary N-glycans with an accumulation of abnormal lower-branched glycoproteins, although the serum N-glycome was normal.
Evidence (PubMed): 24031089

Steps:

Step 1. Defective SLC35A3 does not exchange UDP-GlcNAc for UMP
The human gene SLC35A3 encodes a UDP-GlcNAc transporter. It is ubiquitously expressed and resides on the Golgi membrane where it transports UDP- N-acetylglucosamine (UDP-GlcNAc) into the Golgi lumen in exchange for UMP. UDP-GlcNAc is a substrate required by Golgi-resident glycosyltransferases that generate branching of N-glycosylated proteins. Defects in SLC35A3 can cause arthrogryposis, mental retardation, and seizures (AMRS; MIM:615553). Patient cells show a large reduction of tetraantennary N-glycans with an accumulation of abnormal lower-branched glycoproteins, although the serum N-glycome was normal. Mutations causing AMRS are Q172* and S296G (Edvardson et al. 2013).
Failed reaction: it does not take place, and no products form. Normal inputs: UDP-GlcNAc [cytosol] + UMP [Golgi lumen]
Defective catalyst: SLC35A3 mutants [Golgi membrane], lacking its normal UDP-N-acetylglucosamine transmembrane transporter activity
Where:
  UDP-GlcNAc = UDP-N-acetyl-alpha-D-glucosamine(2-)
  UMP = uridine 5'-monophosphate(2-)
  SLC35A3 mutants = any of SLC35A3 Q172*, SLC35A3 S296G
Evidence (PubMed): 24031089

Genes (1): SLC35A3